Pathway figure: Illustration of proposed interactions among glycolytic pathways, photosynthesis, and isoprene biosynthesis in (A) photoautotrophic eukaryotes in continous light (B) heterotrophic eukaryotes in continuous darkness
Paper: Isoprene Emission in Darkness by a Facultative Heterotrophic Green Alga. K. G. Srikanta Dani, et al. Front Plant Sci. 2020;11:598786. PMC7686029, F2

Caption: Illustration of proposed interactions among glycolytic pathways, photosynthesis, and isoprene biosynthesis in (A) photoautotrophic eukaryotes in continous light (B) heterotrophic eukaryotes in continuous darkness. Metabolic cross-talk among CBB cycle (active only in light), the three glycolytic pathways namely the OPP pathway, the ED pathway, and cytosolic glysolysis, is indicated by prominent arrows. The thickness of arrows indicate the potential flux strength. The CBB cycle and glycolytic pathways co-contribute GAP, pyruvate to the MEP pathway and isoprene synthesis in light. The three glycolytic pathways sustain carbon and energy supply for isoprene synthesis in darkness. CBB, Calvin-Benson-Bassham; OPP, oxidative pentose phosphate; G-6-P, glucose-6-phosphate; ED, Entner-Doudoroff; 6-P-gluconate, 6-phosphogluconate; KDPG, 2-keto-3-deoxy-6-phosphogluconate; Ribulose-5-P, ribulose-5-phosphate; 3-PGA, 3-phosphoglycerate; 2-PGA, 2-phosphoglycerate; GAP, glyceraldehyde-3-phosphate; PEP, 2-phosphoenol pyruvate; MEP, 2-C-methyl-D-erythritol 4-phosphate; and DMADP, dimethylallyl diphosphate.
